Pathway figure: In terms of sugar metabolism, LMP1 activates the mTORC1/NFKB signaling pathway to enhance the transcription of GLUT1
Paper: Research progress on the mechanisms of EB virus reshaping the immune microenvironment in nasopharyngeal carcinoma. Liu Yudie, et al. Clin Exp Med. 2026 Apr 2;26(1). PMC13199187, F5

Caption: In terms of sugar metabolism, LMP1 activates the mTORC1/NF-κB signaling pathway to enhance the transcription of GLUT1. LMP1 can also induce the expression of key enzymes for glycolysis such as HIF-1α and hexokinase 2 (HK2). The EBV-encoded miRNA is also involved in this process. miR-BART1-5p promotes aerobic glycolysis and tumor cell proliferation by activating the AMPK/mTOR/HIF1 pathway. LMP1 promotes lactate production. LMP2A increases the expression of HIF-1α and VEGF through the PI3K signaling pathway, and the Annexin A3/PI3K/HIF-1α axis is also involved in EBV-induced tumor vascular malformation and angiogenesis. The EBV-encoded miR-BART1-5p can promote the acquisition of an endothelial-like phenotype by tumor cells through activating the PI3K/Akt/mTOR pathway and regulating the expression of Sprouty2 protein, thereby forming vascular pseudo-generation (VM)
